Organism: Homo sapiens
Source: HGNC, mainclass

Members (20):
- AMBN, AMELX, AMELY, AMTN, CSN1S1, CSN2, CSN3, ENAM, FDCSP, HTN1, HTN3, MUC7, ODAM, OPRPN, PRR27, SMR3A, SMR3B, SPARC, SPARCL1, STATH

Category: Secretory calcium-binding phosphoprotein family